GABRA2 (Homo sapiens): relations recorded in Comparative Toxicogenomics Database
This database curates links between chemicals and genes. Its gene-to-gene pairs are inferred by rule, often only because both genes are linked to the same chemical, so the cited papers may not show a direct effect.

GABRA2 has its expression controlled by BDNF [PMID 33713149]; GDNF [PMID 33713149]; NOG [PMID 27188386]; TGFB3 [PMID 33713149].
GABRA2 has its state changed by ABAT [PMID 10683198, 29038840]; AKR1C3 [PMID 25463305, 29038840]; ESR1 [PMID 10683198, 19211896, 29038840]; GAD1 [PMID 9634146, 10683198, 11875278, 12376704, 15368530, 15571623 and 1 more]; SLC6A1 [PMID 10683198, 15981712, 21748804, 28621878, 29038840]; SLC6A11 [PMID 10683198, 21748804, 29038840]; SLC6A13 [PMID 10683198, 21748804, 29038840]; SRD5A1 [PMID 12957225, 25463305, 29038840].
GABRA2 is affected by 2,2,2-trifluoroethanol [PMID 10683198]; 3',5'-cyclic AMP [PMID 33713149]; 3alpha-hydroxy-5beta-pregnan-20-one [PMID 29038840]; CGP 52608 [PMID 28238834]; Chloralose [PMID 10683198]; Ether [PMID 10683198]; L-ascorbic acid [PMID 33713149]; acrylamide [PMID 32763439]; aflatoxin B1 [PMID 27153756]; benzo[a]pyrene [PMID 27901495]; bicuculline [PMID 29038840]; carmustine [PMID 15980968]; chloral hydrate [PMID 10683198]; chlorobutanol [PMID 10683198]; diazepam [PMID 29038840]; dieldrin [PMID 14637376]; dioxygen [PMID 24236059]; dorsomorphin [PMID 27188386]; enflurane [PMID 10683198]; felbamate [PMID 17056029]; fipronil [PMID 29038840]; fonofos [PMID 22847954]; gamma-aminobutyric acid [PMID 10683198, 29038840]; hexachlorocyclohexane [PMID 14637376]; isoflurane [PMID 10683198].
GABRA2 is affected by lead(0) [PMID 28903495]; methoxyflurane [PMID 10683198]; parathion [PMID 22847954]; pentetrazol [PMID 14637376]; phenylmercury acetate [PMID 26272509, 27188386]; picrotoxin [PMID 10683198, 14637376]; picrotoxinin [PMID 29038840]; progesterone [PMID 16000229]; propofol [PMID 29038840]; sevoflurane [PMID 10683198]; terbufos [PMID 22847954]; tert-Butylbicyclophosphorothionate [PMID 14637376]; tert-butanol [PMID 10683198]; tribromoethanol [PMID 10683198]; triclosan [PMID 30510588]; valproic acid [PMID 23179753, 24383497, 25979313, 27188386, 28001369, 29154799 and 1 more].
GABRA2 is in a complex with GABRB1; GABRB2; GABRB3 [PMID 14681455, 18790874]; GABRG2 [PMID 14681455, 18790874]; RORA.